Pathway: atrazine degradation
Organism: Bradyrhizobium diazoefficiens (strain JCM 10833 / BCRC 13528 / IAM 13628 / NBRC 14792 / USDA 110)

Class: Xenobiotic degradation

Sub-pathway: biuret from cyanurate
Step 1 of 1: Cyanuric acid amidohydrolase, gene blr7281, UniProt Q89E06, EC 3.5.2.15
  cyanurate + H2O = 1-carboxybiuret + H(+) [RHEA:70363] PMID:22730121
  Regulation: Inhibited by barbituric acid.
  Function: Responsible for the hydrolysis of cyanuric acid, an intermediate formed during catabolism of s-triazine based compounds in herbicides such as atrazine and polymers such as melamine. Catalyzes the hydrolytic opening of the s-triazine ring of cyanuric acid (2,4,6-trihydroxy-s-triazine) to yield carbon dioxide and carboxybiuret, which spontaneously decarboxylates to biuret.
  Evidence for the pathway: by sequence model
